A KEGG ortholog group

[Pathways]
* Endocytosis (map04144)

[Functional classification]
* KEGG Orthology (KO) > Brite Hierarchies > Protein families: genetic information processing > Membrane trafficking
* KEGG Orthology (KO) > Brite Hierarchies > Protein families: signaling and cellular processes > Exosome
* Membrane trafficking > Protein recycling > Rab GTPases and associated proteins > Other Rab GTPase associated proteins
* Exosome > Exosomal proteins > Proteins found in most exosomes

The ortholog described above: EH domain-containing protein 1
KEGG ortholog K12483
Symbol: EHD1

[Genes in model organisms]
* Homo sapiens (human): EHD1
* Mus musculus (house mouse): Ehd1
* Drosophila melanogaster (fruit fly): Past1
* Arabidopsis thaliana (thale cress): EHD1, EHD2
* Rattus norvegicus (rat): Ehd1
* Danio rerio (zebrafish): ehd1a, ehd1b
* Oryza sativa japonica (Japanese rice): 4328363, 4337342, 4341894

[References]
* Naslavsky N et al. Rabenosyn-5 and EHD1 interact and sequentially regulate protein recycling to the plasma membrane. Mol Biol Cell 15:2410-22 (2004) doi:10.1091/mbc.E03-10-0733
